# N-Acetyl-alpha-D-glucosaminyl-diphospho-trans,octacis-decaprenol
KEGG compound C20390

Properties:
- Formula: C58H97NO12P2
- Exact mass: 1061.6486
- Mol weight: 1062.34

Reactions:
- UDP-N-acetyl-alpha-D-glucosamine + Decaprenol phosphate <=> UMP + N-Acetyl-alpha-D-glucosaminyl-diphospho-trans,octacis-decaprenol (R10137, EC 2.7.8.35)
- dTDP-L-rhamnose + N-Acetyl-alpha-D-glucosaminyl-diphospho-trans,octacis-decaprenol <=> dTDP + alpha-L-Rhamnopyranosyl-(1->3)-N-acetyl-alpha-D-glucosaminyl-diphospho-trans,octacis-decaprenol (R10175, EC 2.4.1.289)

Pathways:
- Arabinogalactan biosynthesis - Mycobacterium (map00572)
- Metabolic pathways (map01100)

Classification:
- Lipids > PR  Prenol lipids > PR03 Polyprenols > PR0303 Bactoprenol diphosphates

Comment:
- Same as: G13118

Cross-references:
- PubChem: 163312128
